A KEGG ortholog group

Functional classification:
KEGG Orthology (KO) > Brite Hierarchies > Protein families: genetic information processing > Transcription factors
Transcription factors > Eukaryotic type > Other transcription factors > WRKY

Name of this ortholog: WRKY transcription factor group IIc
KEGG ortholog K28581
Symbol: WRKY_IIc

Genes in model organisms:
Arabidopsis thaliana (thale cress): WRKY71, WRKY56, WRKY57, WRKY59, WRKY12, WRKY43, WRKY23, WRKY45, WRKY68, WRKY28, WRKY13, WRKY75, WRKY50, WRKY24, WRKY49, WRKY8, WRKY48, WRKY51
Oryza sativa japonica (Japanese rice): 107276405, 107278739, 136351041, 4324161, 4325330, 4325658, 4325945, 4326396, 4326690, 4326856, 4327651, 4330173, 4334170, 4336561, 4337998, 4339451, 4342232, 4350545, 9268095

References:
Hu Y et al. Arabidopsis transcription factor WRKY8 functions antagonistically with its interacting partner VQ9 to modulate salinity stress tolerance. Plant J 74:730-45 (2013) PMID:23451802
Gao QM et al. Low oleic acid-derived repression of jasmonic acid-inducible defense responses requires the WRKY50 and WRKY51 proteins. Plant Physiol 155:464-76 (2011) PMID:21030507
Eulgem T et al. The WRKY superfamily of plant transcription factors. Trends Plant Sci 5:199-206 (2000) PMID:10785665
